Landomycin B (cpd20084) in ModelSEED biochemistry

formula C49H64O20, charge 0, mass 972.0; SMILES Cc1cc(O)c2c(c1)C[C@@H](O)C1=C2C(=O)c2c(O)ccc(O[C@H]3C[C@@H](O)[C@H](O[C@H]4C[C@@H](O[C@H]5CC[C@H](O[C@H]6C[C@@H](O)[C@H](O[C@H]7C[C@@H](O)[C@H](O)[C@@H](C)O7)[C@@H](C)O6)[C@H](C)O5)[C@H](O)[C@@H](C)O4)[C@@H](C)O3)c2C1=O; InChIKey PUFYJURQQMRQDS-RPLDIEPASA-N

KEGG C18823

Formed in:
- Landomycin J => Landomycin B (rxn16202)
Consumed in:
- Landomycin B => Landomycin A (rxn16203)